MNXR200611: reaction in the MetaNetX namespace

Reaction: alpha-D-Kdo-(2->6)-PEtN-lipid A (H. pylori) + H2O = alpha-D-Kdo-(2->6)-4'-dephospho-1-PEtN-lipid A (H. pylori) + phosphate
Mass and charge balanced.
Compounds:
- alpha-D-Kdo-(2->6)-PEtN-lipid A (H. pylori) (MNXM1560167; metacycM:CPD2DNV-11), C122H228N3O32P2, charge -3, SMILES CCCCCCCCCCCCCCCCCC(=O)O[C@H](CCCCCCCCCCCCC)CC(=O)N[C@H]1[C@H](OC[C@H]2O[C@H](OP(=O)([O-])OCC[NH3+])[C@H](NC(=O)C[C@H](O)CCCCCCCCCCCCCCC)[C@@H](OC(=O)C[C@H](O)CCCCCCCCCCCCC)[C@@H]2O)O[C@H](CO[C@]2(C(=O)[O-])C[C@@H](O)[C@@H](O)[C@@H]([C@H](O)CO)O2)[C@@H](OP(=O)([O-])[O-])[C@@H]1OC(=O)C[C@@H](CCCCCCCCCCCCCCC)OC(=O)CCCCCCCCCCCCC
- H2O (WATER; mnx:WATER), H2O, charge 0, SMILES [H]O[H]
- alpha-D-Kdo-(2->6)-4'-dephospho-1-PEtN-lipid A (H. pylori) (MNXM1560168; metacycM:CPD2DNV-12), C122H229N3O29P, charge -1, SMILES CCCCCCCCCCCCCCCCCC(=O)O[C@H](CCCCCCCCCCCCC)CC(=O)N[C@H]1[C@H](OC[C@H]2O[C@H](OP(=O)([O-])OCC[NH3+])[C@H](NC(=O)C[C@H](O)CCCCCCCCCCCCCCC)[C@@H](OC(=O)C[C@H](O)CCCCCCCCCCCCC)[C@@H]2O)O[C@H](CO[C@]2(C(=O)[O-])C[C@@H](O)[C@@H](O)[C@@H]([C@H](O)CO)O2)[C@@H](O)[C@@H]1OC(=O)C[C@@H](CCCCCCCCCCCCCCC)OC(=O)CCCCCCCCCCCCC
- phosphate (MNXM9; chebi:43474), HO4P, charge -2, SMILES [H]OP(=O)([O-])[O-]
EC numbers: 3.1.3

The same reaction in each source database:
- MetaCyc RXN2DNV-11: alpha-D-Kdo-(2->6)-PEtN-lipid A (H. pylori) + H2O => alpha-D-Kdo-(2->6)-4'-dephospho-1-PEtN-lipid A (H. pylori) + phosphate
